Enzyme: beta-agarase
EC 3.2.1.81
Class: Hydrolases > Glycosylases > Glycosidases, i.e. enzymes that hydrolyse O- and S-glycosyl compounds
Systematic name: agarose 4-glycanohydrolase
Also called: agarase (ambiguous); AgaA; AgaB; endo-beta-agarase; agarose 3-glycanohydrolase (incorrect)

Reaction
  Hydrolysis of (1->4)-beta-D-galactosidic linkages in agarose, giving the tetramer as the predominant product

Comment
  Also acts on porphyran, but more slowly [1]. This enzyme cleaves the beta-(1->4) linkages of agarose in a random manner with retention of the anomeric-bond configuration, producing beta-anomers that give rise progressively to alpha-anomers when mutarotation takes place [6]. The end products of hydrolysis are neoagarotetraose and neoagarohexaose in the case of AgaA from the marine bacterium Zobellia galactanivorans, and neoagarotetraose and neoagarobiose in the case of AgaB [6].

Orthologs
  beta-agarase (K01219)

History
  EC 3.2.1.81 created 1972, modified 2006

References
  Duckworth M and Turvey JR. The action of a bacterial agarase on agarose, porphyran and alkali-treated porphyran. Biochem J 113:687-92 (1969) PMID:5386190
  Allouch J et al. The three-dimensional structures of two beta-agarases. J Biol Chem 278:47171-80 (2003) PMID:12970344
  Ohta Y et al. Enzymatic properties and nucleotide and amino acid sequences of a thermostable beta-agarase from the novel marine isolate, JAMB-A94. Biosci Biotechnol Biochem 68:1073-81 (2004) PMID:15170112
  Ohta Y et al. Enzymatic properties and nucleotide and amino acid sequences of a thermostable beta-agarase from a novel species of deep-sea Microbulbifer. Appl Microbiol Biotechnol 64:505-14 (2004) PMID:15088129
  Sugano Y et al. Purification and characterization of a new agarase from a marine bacterium, Vibrio sp. strain JT0107. Appl Environ Microbiol 59:1549-54 (1993) PMID:8517750
  Jam M et al. The endo-beta-agarases AgaA and AgaB from the marine bacterium Zobellia galactanivorans: two paralogue enzymes with different molecular organizations and catalytic behaviours. Biochem J 385:703-13 (2005) PMID:15456406
